A tailoring enzyme of natural product biosynthesis.

Organism: Arabidopsis lyrata 
Cluster: thalianol, epi-thalianin (MIBiG BGC0002857)
Previously referenced retired MIBiG ID BGC0002857.

Reaction 1: cyclization. Cyclases the intermediate in the thalianin pathway in Arabidopsis thaliana ssp. lyrata
  CC(C)=CCC/C(C)=C/CCC(C)=CCC/C=C(\C)CCC=C(C)CC[C@@H]1OC1(C)C => CC(C)=CCCC(C)=CCC[C@@H](C)[C@@]1(C)CCC2=C1CCC1C(C)(C)[C@@H](O)CC[C@]21C (Cyclizes 2,3-oxidosqualene to thalianol) [intermediate]
  reaction SMARTS: [#6@:1]1(-[#6:6]-[#6:7]-[#6:8](-[#6:10])=[#6:9]-[#6:11]-[#6:12]-[#6:13](-[#6:15])=[#6:14]-[#6:16]-[#6:17]-[#6:18]=[#6:19](-[#6:21])-[#6:20]-[#6:22]-[#6:23]=[#6:24](-[#6:26]-[#6:27]-[#6:28]=[#6:29](-[#6:31])-[#6:30])-[#6:25])-[#6:3](-[#6:5])(-[#6:4])-[#8:2]/1>>[#6@:1]1(-[#6:6]-[#6:7]-[#6@@:8]2(-[#6:14]3-[#6:16]-[#6:17]-[#6@@:18](/[#6])(-[#6:13]=3-[#6:12]-[#6:11]-[#6:9]-2-[#6@@:3]-1(\[#6:5])/[#6:4])-[#6@:19](/[#6:21])-[#6:20]-[#6:22]-[#6:23]=[#6:24](-[#6:26]-[#6:27]-[#6:28]=[#6:29](-[#6:31])-[#6:30])-[#6:25])/[#6:10])/[#8:2]
  Rhea 31035, EC 4.2.1.124
  evidence: Heterologous expression; doi:10.1038/s41467-020-19153-6

References: doi:10.1038/s41467-020-19153-6

The enzyme is THAS, Oxidosqualene cyclase (MITE MITE0000134; uniprot UPI000A29AD50, genpept CAH8278777.1).